Automatic matches of the figure's words to Homo sapiens gene names (unchecked): EGFR, EGF, PDK1, CDK4, CDK6, SRC, GRB2, APC

Caption: Representative molecular targets in breast cancer, along with the corresponding immunotherapeutic and targeted treatment approach. The GPCR-mediated AKT/PI3K/mTOR signaling pathway is a major target for inhibitors such as alpelisib, buparlisib, capivasertib, ipatasertib, everolimus, and sapanisertib, used to suppress breast tumor growth. Inhibitors including trametinib and ONC201 target the EGFR-activated MEK/ERK signaling pathway. Targeting HER2 and VEGF with their respective monoclonal antibodies, trastuzumab and bevacizumab, leads to the inhibition of cell proliferation and angiogenesis. Tarextumab, a potent inhibitor of the Notch receptor, along with MK0752 and DAPT, that target γ-secretase, inactivate the Notch signaling pathway. Palbociclib, ribociclib, and abemaciclib are the CDK4/6 inhibitors that induce cell cycle arrest by suppression of CDK4/6-mediated signaling. Targeting ER with hormone therapy like tamoxifen and aromatase inhibitors can be a key strategy for treating hormone receptor-positive breast cancer. Immune checkpoint inhibitors such as pembrolizumab, nivolumab, cemiplimab, avelumab, atezolizumab, durvalumab, tremelimumab, and ipilimumab block PD-1, PD-L1, and CTLA-4, respectively, act as effective immunotherapeutic drugs
Paper: Molecular Insights on Signaling Cascades in Breast Cancer: A Comprehensive Review. Venketesh K. Panda, et al. Cancers (Basel). 2025 Jan;17(2). PMC11763662, F6
Pathway figure: Representative molecular targets in breast cancer, along with the corresponding immunotherapeutic and targeted treatment approach
